Organism: Homo sapiens

Receptors in cell-cell communication lists:
- NGF (Beta-nerve growth factor): listed by HPMR (via LIANA); most lists have ligand and receptor the other way round
- TIE1 (Tyrosine-protein kinase receptor Tie-1): listed by Cellinker (via LIANA)

Ligand: NTRK1
Protein name: High affinity nerve growth factor receptor